notch2 (ZFIN:ZDB-GENE-000329-4)
Organism: Danio rerio
Type: Gene Ontology causal activity model

Annotated activities:
- notch2 acts causally upstream of or within vasculature development [mutant phenotype: PMID 25230933]
- notch2 acts causally upstream of or within glucose homeostasis [mutant phenotype: PMID 26963759]
- notch2 acts causally upstream of or within liver development [genetic interaction: PMID 15509774]
- notch2 acts causally upstream of or within cartilage development involved in endochondral bone morphogenesis [genetic interaction: PMID 20431122]
- notch2 acts causally upstream of or within face morphogenesis [genetic interaction: PMID 20431122]
- notch2 acts causally upstream of or within lymphangiogenesis [mutant phenotype: PMID 20466977]
- notch2 acts causally upstream of or within tissue regeneration [expression pattern: PMID 16205622]
- notch2 acts causally upstream of or within endocrine pancreas development [mutant phenotype: PMID 26963759]
- notch2 acts causally upstream of or within pancreas regeneration [mutant phenotype: PMID 26963759]